The Cercozoan Amoeba Octotrico Peptide Repeat (CAOPR) Family (TC 9.B.412)

Transporter Classification Database family. Class 9: Incompletely Characterized Transport Systems; subclass 9.B: Putative transport proteins.

The Cercozoan Amoeba Octotrico Peptide Repeat (CAOPR) Family

The cercozoan amoeba Paulinella chromatophora contains photosynthetic organelles-termed chromatophores, that evolved from a cyanobacterium approximately 100 million years ago, independently from plastids in plants and algae. Despite the more recent origin of the chromatophore, it shows tight integration into the host cell. It imports hundreds of nucleus-encoded proteins, and diverse metabolites are continuously exchanged across the two chromatophore envelope membranes. However, the limited set of chromatophore-encoded solute transporters appears insufficient for supporting metabolic connectivity or protein import. Furthermore, chromatophore-localized biosynthetic pathways as well as multiprotein complexes, include proteins of dual genetic origin, suggest that mechanisms evolved that coordinate gene expression levels between chromatophore and nucleus. Thus, similar to the situation in mitochondria and plastids, nuclear factors in P. chromatophora evolved that control metabolite exchange and gene expression in the chromatophore. Oberleitner et al. 2020 showed that nucleus-encoded transporters are not inserted into the chromatophore inner envelope membrane. Despite the apparent maintenance of its barrier function, canonical metabolite transporters are missing in this membrane, but there are several expanded groups of short chromatophore-targeted orphan proteins. Members of one of these groups are characterized by a single transmembrane helix, and others contain amphipathic helices. Possibly these proteins are involved in modulating membrane permeability. If so, the mechanism generating metabolic connectivity of the chromatophore fundamentally differs from the one for mitochondria and plastids, but likely rather resembles the mechanism in various bacterial endosymbionts in plants and insects. An expanded family of chromatophore-targeted helical repeat proteins show similar domain architectures as known organelle-targeted expression regulators of the octotrico peptide repeat type in algae and plants. Possibly, these chromatophore-targeted proteins evolved convergently to plastid-targeted expression regulators and are involved in gene expression control in the chromatophore (Oberleitner et al. 2020).

Here we list the sequences of some of these proteins in four of these groups:

Group 1

>scaffold29584-size464|m.137513 MVFAPADIPLWTIPISRTLQIVGLTTLMVGSGWIAGRVQSYKAAEKHFREKEKSRAS

>scaffold49054-size266|m.178992 MGIDFHGPELISRTVAGAGCAYGMYWLYSRKDQYTAEEQEFYSVSSFFKNKFKLPFSWPP WAGWFKGKDV

Group 2

>scaffold21477-size653|m.115224 MGTHAGRGGQPVICLETGRVFKSVSAAASELGIKPQAIQFALRTPGRKCKGFTWERVKES LCADLEGESV

>scaffold16589-size840|m.99155 IIRLFWAAFVSMVWELQGGMGGWSRIARPVLCVETGEVYKSITAAARATNASPGNLQKAI EMGWKSKGFTWVYQDAPASTEAAAAAASS

Group 3

>scaffold28115-size491|m.133819 MVVSRGDPCLEPGCIGTLQGIPRSSILGCATCLKTFTFNEAEVIDRLFIQPKKKPVKVIE GLVDPESFILTGI

>scaffold23696-size589|m.121764 SDNPAFLYSRMAVGDPTKMVSEFFSTSGDKCLDSTCTGTYRCVNPVYSKKLGEHDFRVQC DSCRKFGNNCSRNPV

Group 4

>scaffold24369-size571|m.123655 SDNPAFLLAMSLYDPILPDDFSCPKCGKPADAVIQMQCGRCQTLFPINPKYDRNLAAPAP VAAVGKKKRFGLF

>scaffold22321-size627|m.117732 MYALPLSMLSAFSDMFKCPKCGVKPRIKTSISCDKCSCPFPNNIAAVSDKIAEPGTDVIG NPLHNPRVY

When BLASTED against the NCBI database, they bring up either no hits (groups 1,3 and 4), or proteins with poor scores (i.e., e-4) (proteins in group 2). One of the latter will be listed in the proteins of this family, but they may or may not be functionally related.